PDZK1IP1 (PDZK1 interacting protein 1)
Signalling relations curated in SPIKE. Organism: Homo sapiens.

- Interacts with: COPS6 (IP) [PMID 16169070]; UTP14A (IP) [PMID 16169070]